iEC55989_1330: Tyrosine, Tryptophan, and Phenylalanine Metabolism
Organism: Escherichia coli 55989
23 reactions and 24 genes.

reaction | equation | compartment | EC | gene rule | PMID
3-deoxy-D-arabino-heptulosonate 7-phosphate synthetase | D-Erythrose 4-phosphate + H2O + Phosphoenolpyruvate => 2-Dehydro-3-deoxy-D-arabino-heptonate 7-phosphate + Phosphate | cytosol | 2.5.1.54 | aroF [EC55989_2890] or aroG [EC55989_0733] or aroH [EC55989_1872] | -
3-dehydroquinate synthase | 2-Dehydro-3-deoxy-D-arabino-heptonate 7-phosphate => 3-Dehydroquinate + Phosphate | cytosol | 4.2.3.4 | aroB [EC55989_3794] | -
3-dehydroquinate dehydratase, irreversible | 3-Dehydroquinate => 3-Dehydroshikimate + H2O | cytosol | 4.2.1.10 | aroD [EC55989_1860] | -
Shikimate dehydrogenase | 3-Dehydroshikimate + H+ + Nicotinamide adenine dinucleotide phosphate - reduced <=> Nicotinamide adenine dinucleotide phosphate + Shikimate | cytosol | 1.1.1.25, 1.1.1.282 | ydiB [EC55989_1859] or aroE [EC55989_3698] | -
Shikimate kinase | ATP + Shikimate => ADP + H+ + Shikimate 5-phosphate | cytosol | 2.7.1.71 | aroK [EC55989_3795] or aroL [EC55989_0397] | -
3-phosphoshikimate 1-carboxyvinyltransferase | Phosphoenolpyruvate + Shikimate 5-phosphate <=> 5-O-(1-Carboxyvinyl)-3-phosphoshikimate + Phosphate | cytosol | 2.5.1.19 | aroA [EC55989_0953] | -
Chorismate synthase | 5-O-(1-Carboxyvinyl)-3-phosphoshikimate => Chorismate + Phosphate | cytosol | 4.2.3.5 | aroC [EC55989_2573] | -
Anthranilate synthase | Chorismate + L-Glutamine => Anthranilate + L-Glutamate + H+ + Pyruvate | cytosol | 4.1.3.27 | trpD [EC55989_1421] and trpE [EC55989_1422] | -
Acetyl-CoA:anthranilate acetyltransferase | Acetyl-CoA + Anthranilate => N-Acetylanthranilate + Coenzyme A | cytosol | - | nhoA [EC55989_1594] | -
Anthranilate phosphoribosyltransferase | Anthranilate + 5-Phospho-alpha-D-ribose 1-diphosphate => Diphosphate + N-(5-Phospho-D-ribosyl)anthranilate | cytosol | 2.4.2.18 | trpD [EC55989_1421] | -
Phosphoribosylanthranilate isomerase (irreversible) | N-(5-Phospho-D-ribosyl)anthranilate => 1-(2-Carboxyphenylamino)-1-deoxy-D-ribulose 5-phosphate | cytosol | 5.3.1.24 | trpC [EC55989_1420] | -
Indole-3-glycerol-phosphate synthase | 1-(2-Carboxyphenylamino)-1-deoxy-D-ribulose 5-phosphate + H+ => C'-(3-Indolyl)-glycerol 3-phosphate + CO2 + H2O | cytosol | 4.1.1.48 | trpC [EC55989_1420] | -
Tryptophan synthase (indoleglycerol phosphate) | C'-(3-Indolyl)-glycerol 3-phosphate + L-Serine => Glyceraldehyde 3-phosphate + H2O + L-Tryptophan | cytosol | 4.2.1.20 | trpA [EC55989_1418] and trpB [EC55989_1419] | -
Tryptophanase (L-tryptophan) | H2O + L-Tryptophan <=> Indole + Ammonium + Pyruvate | cytosol | 4.1.99.1 | tnaA [EC55989_4178] | -
Tryptophan synthase (indole) | Indole + L-Serine => H2O + L-Tryptophan | cytosol | 4.2.1.122, 4.2.1.20 | trpA [EC55989_1418] and trpB [EC55989_1419] | -
Tryptophan synthase (indoleglycerol phosphate) | C'-(3-Indolyl)-glycerol 3-phosphate => Glyceraldehyde 3-phosphate + Indole | cytosol | 4.1.2.8, 4.2.1.20 | trpA [EC55989_1418] and trpB [EC55989_1419] | -
Phenylalanine transaminase | 2-Oxoglutarate + L-Phenylalanine <=> L-Glutamate + Phenylpyruvate | cytosol | 2.6.1.57, 2.6.1.5, 2.6.1.9, 2.6.1.1 | tyrB [EC55989_4547] or aspC [EC55989_0977] or ilvE [EC55989_4242] | -
Tyrosine transaminase | 2-Oxoglutarate + L-Tyrosine <=> 3-(4-Hydroxyphenyl)pyruvate + L-Glutamate | cytosol | 2.6.1.57, 2.6.1.5, 2.6.1.9, 2.6.1.1 | tyrB [EC55989_4547] or aspC [EC55989_0977] | -
Chorismate mutase | Chorismate => Prephenate | cytosol | 5.4.99.5 | pheA [EC55989_2888] or tyrA [EC55989_2889] | -
Prephenate dehydrogenase | Nicotinamide adenine dinucleotide + Prephenate => 3-(4-Hydroxyphenyl)pyruvate + CO2 + Nicotinamide adenine dinucleotide - reduced | cytosol | 1.3.1.12 | tyrA [EC55989_2889] | -
Prephenate dehydratase | H+ + Prephenate => CO2 + H2O + Phenylpyruvate | cytosol | 4.2.1.91, 4.2.1.51 | pheA [EC55989_2888] | -
Quinate dehydrogenase | Nicotinamide adenine dinucleotide + Quinate <=> 3-Dehydroquinate + 2 H+ + Nicotinamide adenine dinucleotide - reduced | cytosol | 1.1.1.24, 1.1.1.282 | ydiB [EC55989_1859] | -
Phospho-L-tyrosine phosphatase (periplasmic) | H2O + Phosphotyrosine => Phosphate + L-Tyrosine | periplasm | - | aphA [EC55989_4549] | -